OptFlux repository model iMF721: Reactions with no subsystem (part 3 of 3)
Organism: an organism that the file does not name
397 reactions and 166 genes.

265. 6-methyl-octanoyl-ACP:malonyl-[acyl-carrier-protein] C-acyltransferase (decarboxylating), EC 2.3.1.0
   H+ + Malonyl-acyl-carrierprotein- + 6-methyl-octanoyl-ACP => CO2 + ACP + 8-methyl-3-oxo-decanoyl-ACP  (cytosol)
   Genes: (PSHAa1806 and PSHAb0304) or (PSHAb0304 and PSHAa1382)

266. 8-methyl-3-oxo-decanoyl-ACP:NADP+ oxidoreductase, EC 1.1.1.0
   NADPH + H+ + 8-methyl-3-oxo-decanoyl-ACP <=> NADP + 8-methyl-3-hydroxy-decanoyl-ACP  (cytosol)
   Genes: (PSHAa1885 and PSHAa0894 and PSHAa2129 and PSHAa2151) or (PSHAa1808) or (PSHAa0875) or (PSHAa0891)

267. 8-methyl-3-hydroxy-decanoyl-ACP hydro-lyase, EC 4.2.1.0
   8-methyl-3-hydroxy-decanoyl-ACP <=> H2O + 8-methyl-trans-dec-2-enoyl-ACP  (cytosol)
   Genes: PSHAa2025

268. 8-methyl-trans-dec-2-enoyl-ACP:NAD+ oxidoreductase (A-specific), EC 1.3.1.0
   NADH + H+ + 8-methyl-trans-dec-2-enoyl-ACP => NAD + 8-methyl-decanoyl-ACP  (cytosol)
   Genes: PSHAa0879

269. 8-methyl-decanoyl-ACP:malonyl-[acyl-carrier-protein] C-acyltransferase (decarboxylating), EC 2.3.1.0
   H+ + Malonyl-acyl-carrierprotein- + 8-methyl-decanoyl-ACP => CO2 + ACP + 10-methyl-3-oxo-dodecanoyl-ACP  (cytosol)
   Genes: (PSHAa1806 and PSHAb0304) or (PSHAb0304 and PSHAa1382)

270. 10-methyl-3-oxo-dodecanoyl-ACP:NADP+ oxidoreductase, EC 1.1.1.0
   NADPH + H+ + 10-methyl-3-oxo-dodecanoyl-ACP <=> NADP + 10-methyl-3-hydroxy-dodecanoyl-ACP  (cytosol)
   Genes: (PSHAa1885 and PSHAa0894 and PSHAa2129 and PSHAa2151) or (PSHAa1808) or (PSHAa0875) or (PSHAa0891)

271. 10-methyl-3-hydroxy-dodecanoyl-ACP hydro-lyase, EC 4.2.1.0
   10-methyl-3-hydroxy-dodecanoyl-ACP <=> H2O + 10-methyl-trans-dodec-2-enoyl-ACP  (cytosol)
   Genes: PSHAa2025

272. 10-methyl-trans-dodec-2-enoyl-ACP:NAD+ oxidoreductase (A-specific), EC 1.3.1.0
   NADH + H+ + 10-methyl-trans-dodec-2-enoyl-ACP => NAD + 10-methyl-dodecanoyl-ACP  (cytosol)
   Genes: PSHAa0879

273. 10-methyl-dodecanoyl-ACP:malonyl-[acyl-carrier-protein] C-acyltransferase (decarboxylating), EC 2.3.1.0
   H+ + Malonyl-acyl-carrierprotein- + 10-methyl-dodecanoyl-ACP => CO2 + ACP + 12-methyl-3-oxo-tetra-decanoyl-ACP  (cytosol)
   Genes: (PSHAa1806 and PSHAb0304) or (PSHAb0304 and PSHAa1382)

274. 12-methyl-3-oxo-tetra-decanoyl-ACP:NADP+ oxidoreductase, EC 1.1.1.0
   NADPH + H+ + 12-methyl-3-oxo-tetra-decanoyl-ACP <=> NADP + 12-methyl-3-hydroxy-tetra-decanoyl-ACP  (cytosol)
   Genes: (PSHAa1885 and PSHAa0894 and PSHAa2129 and PSHAa2151) or (PSHAa1808) or (PSHAa0875) or (PSHAa0891)

275. 12-methyl-3-hydroxy-tetra-decanoyl-ACP hydro-lyase, EC 4.2.1.0
   12-methyl-3-hydroxy-tetra-decanoyl-ACP <=> H2O + 12-methyl-trans-tetra-dec-2-enoyl-ACP  (cytosol)
   Genes: PSHAa2025

276. 12-methyl-trans-tetra-dec-2-enoyl-ACP:NAD+ oxidoreductase (A-specific), EC 1.3.1.0
   NADH + H+ + 12-methyl-trans-tetra-dec-2-enoyl-ACP => NAD + 12-methyl-tetra-decanoyl-ACP  (cytosol)
   Genes: PSHAa0879

277. 12-methyl-tetra-decanoyl-ACP:malonyl-[acyl-carrier-protein] C-acyltransferase (decarboxylating), EC 2.3.1.0
   H+ + Malonyl-acyl-carrierprotein- + 12-methyl-tetra-decanoyl-ACP => CO2 + ACP + 14-methyl-3-oxo-hexa-decanoyl-ACP  (cytosol)
   Genes: (PSHAa1806 and PSHAb0304) or (PSHAb0304 and PSHAa1382)

278. 14-methyl-3-oxo-hexa-decanoyl-ACP:NADP+ oxidoreductase, EC 1.1.1.0
   NADPH + H+ + 14-methyl-3-oxo-hexa-decanoyl-ACP <=> NADP + 14-methyl-3-hydroxy-hexa-decanoyl-ACP  (cytosol)
   Genes: (PSHAa1885 and PSHAa0894 and PSHAa2129 and PSHAa2151) or (PSHAa1808) or (PSHAa0875) or (PSHAa0891)

279. 14-methyl-3-hydroxy-hexa-decanoyl-ACP hydro-lyase, EC 4.2.1.0
   14-methyl-3-hydroxy-hexa-decanoyl-ACP <=> H2O + 14-methyl-trans-hexa-dec-2-enoyl-ACP  (cytosol)
   Genes: PSHAa2025

280. 14-methyl-trans-hexa-dec-2-enoyl-ACP:NAD+ oxidoreductase (A-specific), EC 1.3.1.0
   NADH + H+ + 14-methyl-trans-hexa-dec-2-enoyl-ACP => NAD + 14-methyl-hexa-decanoyl-ACP  (cytosol)
   Genes: PSHAa0879

281. 5-methyl-3-oxo-hexanoyl-ACP:NADP+ oxidoreductase, EC 1.1.1.0
   NADPH + H+ + 5-methyl-3-oxo-hexanoyl-ACP <=> NADP + 5-methyl-3-hydroxy-hexanoyl-ACP  (cytosol)
   Genes: (PSHAa1885 and PSHAa0894 and PSHAa2129 and PSHAa2151) or (PSHAa1808) or (PSHAa0875) or (PSHAa0891)

282. 5-methyl-3-hydroxy-hexanoyl-ACP hydro-lyase, EC 4.2.1.0
   5-methyl-3-hydroxy-hexanoyl-ACP <=> H2O + 5-methyl-trans-hex-2-enoyl-ACP  (cytosol)
   Genes: PSHAa2025

283. 5-methyl-trans-hex-2-enoyl-ACP:NAD+ oxidoreductase (A-specific), EC 1.3.1.0
   NADH + H+ + 5-methyl-trans-hex-2-enoyl-ACP => NAD + 5-methyl-hexanoyl-ACP  (cytosol)
   Genes: PSHAa0879

284. 5-methyl-hexanoyl-ACP:malonyl-[acyl-carrier-protein] C-acyltransferase (decarboxylating), EC 2.3.1.0
   H+ + Malonyl-acyl-carrierprotein- + 5-methyl-hexanoyl-ACP => CO2 + ACP + 7-methyl-3-oxo-octanoyl-ACP  (cytosol)
   Genes: (PSHAa1806 and PSHAb0304) or (PSHAb0304 and PSHAa1382)

285. 7-methyl-3-oxo-octanoyl-ACP:NADP+ oxidoreductase, EC 1.1.1.0
   NADPH + H+ + 7-methyl-3-oxo-octanoyl-ACP <=> NADP + 7-methyl-3-hydroxy-octanoyl-ACP  (cytosol)
   Genes: (PSHAa1885 and PSHAa0894 and PSHAa2129 and PSHAa2151) or (PSHAa1808) or (PSHAa0875) or (PSHAa0891)

286. 7-methyl-3-hydroxy-octanoyl-ACP hydro-lyase, EC 4.2.1.0
   7-methyl-3-hydroxy-octanoyl-ACP <=> H2O + 7-methyl-trans-oct-2-enoyl-ACP  (cytosol)
   Genes: PSHAa2025

287. 7-methyl-trans-oct-2-enoyl-ACP:NAD+ oxidoreductase (A-specific), EC 1.3.1.0
   NADH + H+ + 7-methyl-trans-oct-2-enoyl-ACP => NAD + 7-methyl-octanoyl-ACP  (cytosol)
   Genes: PSHAa0879

288. 7-methyl-octanoyl-ACP:malonyl-[acyl-carrier-protein] C-acyltransferase (decarboxylating), EC 2.3.1.0
   H+ + Malonyl-acyl-carrierprotein- + 7-methyl-octanoyl-ACP => CO2 + ACP + 9-methyl-3-oxo-decanoyl-ACP  (cytosol)
   Genes: (PSHAa1806 and PSHAb0304) or (PSHAb0304 and PSHAa1382)

289. 9-methyl-3-oxo-decanoyl-ACP:NADP+ oxidoreductase, EC 1.1.1.0
   NADPH + H+ + 9-methyl-3-oxo-decanoyl-ACP <=> NADP + 9-methyl-3-hydroxy-decanoyl-ACP  (cytosol)
   Genes: (PSHAa1885 and PSHAa0894 and PSHAa2129 and PSHAa2151) or (PSHAa1808) or (PSHAa0875) or (PSHAa0891)

290. 9-methyl-3-hydroxy-decanoyl-ACP hydro-lyase, EC 4.2.1.0
   9-methyl-3-hydroxy-decanoyl-ACP <=> H2O + 9-methyl-trans-dec-2-enoyl-ACP  (cytosol)
   Genes: PSHAa2025

291. 9-methyl-trans-dec-2-enoyl-ACP:NAD+ oxidoreductase (A-specific), EC 1.3.1.0
   NADH + H+ + 9-methyl-trans-dec-2-enoyl-ACP => NAD + 9-methyl-decanoyl-ACP  (cytosol)
   Genes: PSHAa0879

292. 9-methyl-decanoyl-ACP:malonyl-[acyl-carrier-protein] C-acyltransferase (decarboxylating), EC 2.3.1.0
   H+ + Malonyl-acyl-carrierprotein- + 9-methyl-decanoyl-ACP => CO2 + ACP + 11-methyl-3-oxo-dodecanoyl-ACP  (cytosol)
   Genes: (PSHAa1806 and PSHAb0304) or (PSHAb0304 and PSHAa1382)

293. 11-methyl-3-oxo-dodecanoyl-ACP:NADP+ oxidoreductase, EC 1.1.1.0
   NADPH + H+ + 11-methyl-3-oxo-dodecanoyl-ACP <=> NADP + 11-methyl-3-hydroxy-dodecanoyl-ACP  (cytosol)
   Genes: (PSHAa1885 and PSHAa0894 and PSHAa2129 and PSHAa2151) or (PSHAa1808) or (PSHAa0875) or (PSHAa0891)

294. 11-methyl-3-hydroxy-dodecanoyl-ACP hydro-lyase, EC 4.2.1.0
   11-methyl-3-hydroxy-dodecanoyl-ACP <=> H2O + 11-methyl-trans-dodec-2-enoyl-ACP  (cytosol)
   Genes: PSHAa2025

295. 11-methyl-trans-dodec-2-enoyl-ACP:NAD+ oxidoreductase (A-specific), EC 1.3.1.0
   NADH + H+ + 11-methyl-trans-dodec-2-enoyl-ACP => NAD + 11-methyl-dodecanoyl-ACP  (cytosol)
   Genes: PSHAa0879

296. 11-methyl-dodecanoyl-ACP:malonyl-[acyl-carrier-protein] C-acyltransferase (decarboxylating), EC 2.3.1.0
   H+ + Malonyl-acyl-carrierprotein- + 11-methyl-dodecanoyl-ACP => CO2 + ACP + 13-methyl-3-oxo-tetra-decanoyl-ACP  (cytosol)
   Genes: (PSHAa1806 and PSHAb0304) or (PSHAb0304 and PSHAa1382)

297. 13-methyl-3-oxo-tetra-decanoyl-ACP:NADP+ oxidoreductase, EC 1.1.1.0
   NADPH + H+ + 13-methyl-3-oxo-tetra-decanoyl-ACP <=> NADP + 13-methyl-3-hydroxy-tetra-decanoyl-ACP  (cytosol)
   Genes: (PSHAa1885 and PSHAa0894 and PSHAa2129 and PSHAa2151) or (PSHAa1808) or (PSHAa0875) or (PSHAa0891)

298. 13-methyl-3-hydroxy-tetra-decanoyl-ACP hydro-lyase, EC 4.2.1.0
   13-methyl-3-hydroxy-tetra-decanoyl-ACP <=> H2O + 13-methyl-trans-tetra-dec-2-enoyl-ACP  (cytosol)
   Genes: PSHAa2025

299. 13-methyl-trans-tetra-dec-2-enoyl-ACP:NAD+ oxidoreductase (A-specific), EC 1.3.1.0
   NADH + H+ + 13-methyl-trans-tetra-dec-2-enoyl-ACP => NAD + 13-methyl-tetra-decanoyl-ACP  (cytosol)
   Genes: PSHAa0879

300. 13-methyl-tetra-decanoyl-ACP:malonyl-[acyl-carrier-protein] C-acyltransferase (decarboxylating), EC 2.3.1.0
   H+ + Malonyl-acyl-carrierprotein- + 13-methyl-tetra-decanoyl-ACP => CO2 + ACP + 15-methyl-3-oxo-hexa-decanoyl-ACP  (cytosol)
   Genes: (PSHAa1806 and PSHAb0304) or (PSHAb0304 and PSHAa1382)

301. 15-methyl-3-oxo-hexa-decanoyl-ACP:NADP+ oxidoreductase, EC 1.1.1.0
   NADPH + H+ + 15-methyl-3-oxo-hexa-decanoyl-ACP <=> NADP + 15-methyl-3-hydroxy-hexa-decanoyl-ACP  (cytosol)
   Genes: (PSHAa1885 and PSHAa0894 and PSHAa2129 and PSHAa2151) or (PSHAa1808) or (PSHAa0875) or (PSHAa0891)

302. 15-methyl-3-hydroxy-hexa-decanoyl-ACP hydro-lyase, EC 4.2.1.0
   15-methyl-3-hydroxy-hexa-decanoyl-ACP <=> H2O + 15-methyl-trans-hexa-dec-2-enoyl-ACP  (cytosol)
   Genes: PSHAa2025

303. 15-methyl-trans-hexa-dec-2-enoyl-ACP:NAD+ oxidoreductase (A-specific), EC 1.3.1.0
   NADH + H+ + 15-methyl-trans-hexa-dec-2-enoyl-ACP => NAD + 15-methyl-hexa-decanoyl-ACP  (cytosol)
   Genes: PSHAa0879

304. 4-methyl-3-oxo-pentanoyl-ACP:NADP+ oxidoreductase, EC 1.1.1.0
   NADPH + H+ + 4-methyl-3-oxo-pentanoyl-ACP <=> NADP + 4-methyl-3-hydroxy-pentanoyl-ACP  (cytosol)
   Genes: (PSHAa1885 and PSHAa0894 and PSHAa2129 and PSHAa2151) or (PSHAa1808) or (PSHAa0875) or (PSHAa0891)

305. 4-methyl-3-hydroxy-pentanoyl-ACP hydro-lyase, EC 4.2.1.0
   4-methyl-3-hydroxy-pentanoyl-ACP <=> H2O + 4-methyl-trans-pent-2-enoyl-ACP  (cytosol)
   Genes: PSHAa2025

306. 4-methyl-trans-pent-2-enoyl-ACP:NAD+ oxidoreductase (A-specific), EC 1.3.1.0
   NADH + H+ + 4-methyl-trans-pent-2-enoyl-ACP => NAD + 4-methyl-pentanoyl-ACP  (cytosol)
   Genes: PSHAa0879

307. 4-methyl-pentanoyl-ACP:malonyl-[acyl-carrier-protein] C-acyltransferase (decarboxylating), EC 2.3.1.0
   H+ + Malonyl-acyl-carrierprotein- + 4-methyl-pentanoyl-ACP => CO2 + ACP + 6-methyl-3-oxo-heptanoyl-ACP  (cytosol)
   Genes: (PSHAa1806 and PSHAb0304) or (PSHAb0304 and PSHAa1382)

308. 6-methyl-3-oxo-heptanoyl-ACP:NADP+ oxidoreductase, EC 1.1.1.0
   NADPH + H+ + 6-methyl-3-oxo-heptanoyl-ACP <=> NADP + 6-methyl-3-hydroxy-heptanoyl-ACP  (cytosol)
   Genes: (PSHAa1885 and PSHAa0894 and PSHAa2129 and PSHAa2151) or (PSHAa1808) or (PSHAa0875) or (PSHAa0891)

309. 6-methyl-3-hydroxy-heptanoyl-ACP hydro-lyase, EC 4.2.1.0
   6-methyl-3-hydroxy-heptanoyl-ACP <=> H2O + 6-methyl-trans-hept-2-enoyl-ACP  (cytosol)
   Genes: PSHAa2025

310. 6-methyl-trans-hept-2-enoyl-ACP:NAD+ oxidoreductase (A-specific), EC 1.3.1.0
   NADH + H+ + 6-methyl-trans-hept-2-enoyl-ACP => NAD + 6-methyl-heptanoyl-ACP  (cytosol)
   Genes: PSHAa0879

311. 6-methyl-heptanoyl-ACP:malonyl-[acyl-carrier-protein] C-acyltransferase (decarboxylating), EC 2.3.1.0
   H+ + Malonyl-acyl-carrierprotein- + 6-methyl-heptanoyl-ACP => CO2 + ACP + 8-methyl-3-oxo-nonanoyl-ACP  (cytosol)
   Genes: (PSHAa1806 and PSHAb0304) or (PSHAb0304 and PSHAa1382)

312. 8-methyl-3-oxo-nonanoyl-ACP:NADP+ oxidoreductase, EC 1.1.1.0
   NADPH + H+ + 8-methyl-3-oxo-nonanoyl-ACP <=> NADP + 8-methyl-3-hydroxy-nonanoyl-ACP  (cytosol)
   Genes: (PSHAa1885 and PSHAa0894 and PSHAa2129 and PSHAa2151) or (PSHAa1808) or (PSHAa0875) or (PSHAa0891)

313. 8-methyl-3-hydroxy-nonanoyl-ACP hydro-lyase, EC 4.2.1.0
   8-methyl-3-hydroxy-nonanoyl-ACP <=> H2O + 8-methyl-trans-non-2-enoyl-ACP  (cytosol)
   Genes: PSHAa2025

314. 8-methyl-trans-non-2-enoyl-ACP:NAD+ oxidoreductase (A-specific), EC 1.3.1.0
   NADH + H+ + 8-methyl-trans-non-2-enoyl-ACP => NAD + 8-methyl-nonanoyl-ACP  (cytosol)
   Genes: PSHAa0879

315. 8-methyl-nonanoyl-ACP:malonyl-[acyl-carrier-protein] C-acyltransferase (decarboxylating), EC 2.3.1.0
   H+ + Malonyl-acyl-carrierprotein- + 8-methyl-nonanoyl-ACP => CO2 + ACP + 10-methyl-3-oxo-undecanoyl-ACP  (cytosol)
   Genes: (PSHAa1806 and PSHAb0304) or (PSHAb0304 and PSHAa1382)

316. 10-methyl-3-oxo-undecanoyl-ACP:NADP+ oxidoreductase, EC 1.1.1.0
   NADPH + H+ + 10-methyl-3-oxo-undecanoyl-ACP <=> NADP + 10-methyl-3-hydroxy-undecanoyl-ACP  (cytosol)
   Genes: (PSHAa1885 and PSHAa0894 and PSHAa2129 and PSHAa2151) or (PSHAa1808) or (PSHAa0875) or (PSHAa0891)

317. 10-methyl-3-hydroxy-undecanoyl-ACP hydro-lyase, EC 4.2.1.0
   10-methyl-3-hydroxy-undecanoyl-ACP <=> H2O + 10-methyl-trans-undec-2-enoyl-ACP  (cytosol)
   Genes: PSHAa2025

318. 10-methyl-trans-undec-2-enoyl-ACP:NAD+ oxidoreductase (A-specific), EC 1.3.1.0
   NADH + H+ + 10-methyl-trans-undec-2-enoyl-ACP => NAD + 10-methyl-undecanoyl-ACP  (cytosol)
   Genes: PSHAa0879

319. 10-methyl-undecanoyl-ACP:malonyl-[acyl-carrier-protein] C-acyltransferase (decarboxylating), EC 2.3.1.0
   H+ + Malonyl-acyl-carrierprotein- + 10-methyl-undecanoyl-ACP => CO2 + ACP + 12-methyl-3-oxo-tridecanoyl-ACP  (cytosol)
   Genes: (PSHAa1806 and PSHAb0304) or (PSHAb0304 and PSHAa1382)

320. 12-methyl-3-oxo-tridecanoyl-ACP:NADP+ oxidoreductase, EC 1.1.1.0
   NADPH + H+ + 12-methyl-3-oxo-tridecanoyl-ACP <=> NADP + 12-methyl-3-hydroxy-tridecanoyl-ACP  (cytosol)
   Genes: (PSHAa1885 and PSHAa0894 and PSHAa2129 and PSHAa2151) or (PSHAa1808) or (PSHAa0875) or (PSHAa0891)

321. 12-methyl-3-hydroxy-tridecanoyl-ACP hydro-lyase, EC 4.2.1.0
   12-methyl-3-hydroxy-tridecanoyl-ACP <=> H2O + 12-methyl-trans-tridec-2-enoyl-ACP  (cytosol)
   Genes: PSHAa2025

322. 12-methyl-trans-tridec-2-enoyl-ACP:NAD+ oxidoreductase (A-specific), EC 1.3.1.0
   NADH + H+ + 12-methyl-trans-tridec-2-enoyl-ACP => NAD + 12-methyl-tridecanoyl-ACP  (cytosol)
   Genes: PSHAa0879

323. 12-methyl-tridecanoyl-ACP:malonyl-[acyl-carrier-protein] C-acyltransferase (decarboxylating), EC 2.3.1.0
   H+ + Malonyl-acyl-carrierprotein- + 12-methyl-tridecanoyl-ACP => CO2 + ACP + 14-methyl-3-oxo-pentadecanoyl-ACP  (cytosol)
   Genes: (PSHAa1806 and PSHAb0304) or (PSHAb0304 and PSHAa1382)

324. 14-methyl-3-oxo-pentadecanoyl-ACP:NADP+ oxidoreductase, EC 1.1.1.0
   NADPH + H+ + 14-methyl-3-oxo-pentadecanoyl-ACP <=> NADP + 14-methyl-3-hydroxy-pentadecanoyl-ACP  (cytosol)
   Genes: (PSHAa1885 and PSHAa0894 and PSHAa2129 and PSHAa2151) or (PSHAa1808) or (PSHAa0875) or (PSHAa0891)

325. 14-methyl-3-hydroxy-pentadecanoyl-ACP hydro-lyase, EC 4.2.1.0
   14-methyl-3-hydroxy-pentadecanoyl-ACP <=> H2O + 14-methyl-trans-pentadec-2-enoyl-ACP  (cytosol)
   Genes: PSHAa2025

326. 14-methyl-trans-pentadec-2-enoyl-ACP:NAD+ oxidoreductase (A-specific), EC 1.3.1.0
   NADH + H+ + 14-methyl-trans-pentadec-2-enoyl-ACP => NAD + 14-methyl-pentadecanoyl-ACP  (cytosol)
   Genes: PSHAa0879

327. isoheptadecanoyl-CDPdiacylglycerol-serine O-phosphatidyltransferase, EC 2.7.8.8
   L-Serine + CDP-1,2-diisoheptadecanoylglycerol => CMP + H+ + Diisoheptadecanoylphosphatidylserine  (cytosol)
   Genes: PSHAa1719

328. isoheptadecanoyl-phosphatidylserine decarboxylase, EC 4.1.1.65
   2 H+ + Diisoheptadecanoylphosphatidylserine <=> CO2 + Diisoheptadecanoylphosphatidylethanolamine  (cytosol)
   Genes: PSHAa0486

329. Acetyl-CoA:maltose O-acetyltransferase, EC 2.3.1.79
   Acetyl-CoA + Maltose <=> CoA + Acetyl-maltose  (cytosol)
   Genes: PSHAa2996

330. citrate hydro-lyase, EC 4.2.1.3
   Citrate <=> Isocitrate  (cytosol)
   Genes: PSHAa0184 and PSHAa0159

331. aldehyde dehydrogenase (glyoxylate, NAD)
   H2O + NAD + Glyoxalate <=> NADH + 2 H+ + Oxalate  (cytosol)
   Genes: PSHAb0219

332. NCAIR synthetase and NCAIR mutase
   ATP + H2CO3 + AIR => ADP + Phosphate + H+ + 5'-Phosphoribosyl-4-carboxy-5-aminoimidazole  (cytosol)
   Genes: PSHAa1573 and PSHAa1572

333. acyl-CoA dehydrogenase (octanoyl-CoA), EC 1.3.99.3
   NADH + H+ + (2E)-Octenoyl-CoA => NAD + Octanoyl-CoA  (cytosol)
   Genes: (PSHAb0374) or (PSHAa0907 and PSHAa1952 and PSHAa2131) or (PSHAa1920) or (PSHAa0885)

334. diacylglycerol kinase (n-C16:0), EC 2.7.1.107
   ATP + 1,2-Diacyl-sn-glycerol dihexadecanoyl => ADP + 1,2-dihexadecanoyl-sn-glycerol 3-phosphate  (cytosol)
   Genes: (PSHAa2773) or (PSHAa2786)

335. nitric oxide, NADPH2:oxygen oxidoreductase, EC 1.14.12.17
   NADPH + 2 O2 + 2 NO <=> NADP + H+ + 2 Nitrate  (cytosol)
   Genes: PSHAa2880

336. nitric oxide, NAD(P)H2:oxygen oxidoreductase, EC 1.14.12.17
   NADH + 2 O2 + 2 NO <=> NAD + H+ + 2 Nitrate  (cytosol)
   Genes: PSHAa2880

337. 3-Oxooctodecanoyl-ACP:malonyl-[acyl-carrier-protein] C-acyltransferase (decarboxylating), EC 2.3.1.0
   H+ + hexadecanoyl-acp + Malonyl-acyl-carrierprotein- => CO2 + ACP + 3-Oxooctodecanoyl-ACP  (cytosol)
   Genes: (PSHAa1806 and PSHAb0304) or (PSHAb0304 and PSHAa1382)

338. 3-Hydroxyoctodecanoyl-ACP:NADP+ oxidoreductase, EC 1.1.1.0
   NADPH + H+ + 3-Oxooctodecanoyl-ACP <=> NADP + 3-Hydroxyoctodecanoyl-ACP  (cytosol)
   Genes: (PSHAa1885 and PSHAa0894 and PSHAa2129 and PSHAa2151) or (PSHAa1808) or (PSHAa0875) or (PSHAa0891)

339. trans-Octodec-2-enoyl-ACP hydro-lyase, EC 4.2.1.0
   3-Hydroxyoctodecanoyl-ACP <=> H2O + trans-Octodec-2-enoyl-ACP  (cytosol)
   Genes: PSHAa2025

340. trans-Octodec-2-enoyl-ACP:NAD+ oxidoreductase (A-specific), EC 1.3.1.0
   NADH + H+ + trans-Octodec-2-enoyl-ACP => NAD + Octodecanoyl-ACP  (cytosol)
   Genes: PSHAa0879

341. acyl-CoA dehydrogenase (dodecanoyl-CoA), EC 1.3.99.3
   NADH + H+ + (2E)-Dodecenoyl-CoA => NAD + Lauroyl-CoA  (cytosol)
   Genes: (PSHAb0374) or (PSHAa0907 and PSHAa1952 and PSHAa2131) or (PSHAa1920) or (PSHAa0885)

342. Cystathionine L-homocysteine-lyase (deaminating), EC 4.4.1.8
   H2O + Cystathionine => NH3 + Pyruvate + Homocysteine  (cytosol)
   Genes: PSHAa1925

343. 2-Acetolactate pyruvate-lyase (carboxylating), EC 2.2.1.6
   TPP + ALCTT <=> Pyruvate + 2-Hydroxyethyl-ThPP  (cytosol)
   Genes: (PSHAa2770 and PSHAa2771) or (PSHAb0464 and PSHAb0463)

344. (S)-2-Aceto-2-hydroxybutanoate pyruvate-lyase (carboxylating), EC 2.2.1.6
   2-Oxobutyrate + 2-Hydroxyethyl-ThPP <=> TPP + 2-Aceto-2-hydroxybutanoate  (cytosol)
   Genes: (PSHAa2770 and PSHAa2771) or (PSHAb0464 and PSHAb0463)

345. D-Glucose-6-phosphate ketol-isomerase, EC 5.3.1.9
   D-glucose-6-phosphate <=> D-fructose-6-phosphate  (cytosol)
   Genes: PSHAa1139

346. D-Mannose-6-phosphate ketol-isomerase, EC 5.3.1.8
   D-fructose-6-phosphate <=> D-mannose-6-phosphate  (cytosol)
   Genes: GapFill

347. rxn04133
   H2O + 5-Hydroxyisourate => CO2 + Allantoin  (cytosol)
   Genes: none (spontaneous)

348. FACOAL140(ISO), EC 6.2.1.3
   ATP + CoA + H+ + fa1 => PPi + AMP + fa1coa  (cytosol)
   Genes: (PSHAa1394 and PSHAb0502) or (PSHAa2132 and PSHAa2134)

349. diacylglycerol kinase (n-C12:0), EC 2.7.1.107
   ATP + 1,2-Diacyl-sn-glycerol didodecanoyl => ADP + 1,2-didodecanoyl-sn-glycerol 3-phosphate  (cytosol)
   Genes: (PSHAa2773) or (PSHAa2786)

350. acyl-CoA dehydrogenase (hexadecanoyl-CoA), EC 1.3.99.3
   NADH + H+ + (2E)-Hexadecenoyl-CoA => NAD + Palmitoyl-CoA  (cytosol)
   Genes: (PSHAb0374) or (PSHAa0907 and PSHAa1952 and PSHAa2131) or (PSHAa1920) or (PSHAa0885)

351. diacylglycerol kinase (n-C18:0), EC 2.7.1.107
   ATP + 1,2-Diacyl-sn-glycerol dioctadecanoyl => ADP + 1,2-dioctadecanoyl-sn-glycerol 3-phosphate  (cytosol)
   Genes: (PSHAa2773) or (PSHAa2786)

352. NAD kinase (dTTP), EC 2.7.1.23
   NAD + TTP <=> NADP + dTDP  (cytosol)
   Genes: PSHAa1220

353. diacylglycerol kinase (n-C14:1), EC 2.7.1.107
   ATP + 1,2-Diacyl-sn-glycerol ditetradec-7-enoyl => ADP + 1,2-ditetradec-7-enoyl-sn-glycerol 3-phosphate  (cytosol)
   Genes: (PSHAa2773) or (PSHAa2786)

354. MECDPDH
   NADH + H+ + 2-C-methyl-D-erythritol2-4-cyclodiphosphate => H2O + NAD + 1-Hydroxy-2-methyl-2-butenyl 4-diphosphate  (cytosol)
   Genes: PSHAb0138

355. guanylate kinase (GMP:dATP), EC 2.7.4.8
   dATP + GMP <=> GDP + dADP  (cytosol)
   Genes: PSHAa2790

356. rxn04132
   H2O + 5-Hydroxyisourate => CO2 + (R)-Allantoin  (cytosol)
   Genes: none (spontaneous)

357. isotetradecanoyl-Diacylglycerol kinase, EC 2.7.1.107
   ATP + 1,2-Diisotetradecanoyl-sn-glycerol => ADP + 1,2-diisotetradecanoyl-sn-glycerol 3-phosphate  (cytosol)
   Genes: (PSHAa2773) or (PSHAa2786)

358. FACOAL150(anteiso), EC 6.2.1.3
   ATP + CoA + H+ + fa4 => PPi + AMP + fa4coa  (cytosol)
   Genes: (PSHAa1394 and PSHAb0502) or (PSHAa2132 and PSHAa2134)

359. FACOAL150(ISO), EC 6.2.1.3
   ATP + CoA + H+ + fa3 => PPi + AMP + fa3coa  (cytosol)
   Genes: (PSHAa1394 and PSHAb0502) or (PSHAa2132 and PSHAa2134)

360. Undecaprenyl-diphospho-N-acetylmuramoyl-(N-acetylglucosamine)-, EC 6.3.1.2
   ATP + NH3 + Undecaprenyl-diphospho-N-acetylmuramoyl--N-acetylglucosamine-L-ala-D-glu-meso-2-6-diaminopimeloyl-D-ala-D-ala => ADP + Phosphate + H+ + Undecaprenyl-diphospho-N-acetylmuramoyl-(N-acetylglucosamine)-L-alanyl-D-glutaminyl-meso-2,6-diaminopimeloyl-D-alanyl-D-alanine  (cytosol)
   Genes: PSHAa0166

361. adenylate kinase (Inorganic triphosphate), EC 2.7.4.3
   AMP + H+ + Triphosphate <=> ADP + PPi  (cytosol)
   Genes: PSHAa1208

362. diacylglycerol kinase (n-C16:1), EC 2.7.1.107
   ATP + 1,2-Diacyl-sn-glycerol dihexadec-9-enoyl => ADP + 1,2-dihexadec-9-enoyl-sn-glycerol 3-phosphate  (cytosol)
   Genes: (PSHAa2773) or (PSHAa2786)

363. Ferredoxin:NADP+ oxidoreductase, EC 1.18.1.2
   NADP + H+ + Reducedferredoxin <=> NADPH + Oxidizedferredoxin  (cytosol)
   Genes: PSHAb0083

364. FACOAL170(anteiso), EC 6.2.1.3
   ATP + CoA + H+ + fa12 => PPi + AMP + fa12coa  (cytosol)
   Genes: (PSHAa1394 and PSHAb0502) or (PSHAa2132 and PSHAa2134)

365. Adenosine 3',5'-bisphosphate 3'(2')-phosphohydrolase, EC 3.1.3.7
   H2O + Adenosine 3-5-bisphosphate <=> Phosphate + AMP + H+  (cytosol)
   Genes: PSHAa0128

366. acyl-CoA dehydrogenase (tetradecanoyl-CoA), EC 1.3.99.3
   NADH + H+ + (2E)-Tetradecenoyl-CoA => NAD + Myristoyl-CoA  (cytosol)
   Genes: (PSHAb0374) or (PSHAa0907 and PSHAa1952 and PSHAa2131) or (PSHAa1920) or (PSHAa0885)

367. succinate dehyrdogenase
   FADH2 + Ubiquinone-8 <=> FAD + Ubiquinol-8  (cytosol)
   Genes: PSHAa1651 and PSHAa1650 and PSHAa1649 and PSHAa1648

368. NADPH:protein-disulfide oxidoreductase, EC 1.8.1.8
   NADP + Protein dithiol <=> NADPH + H+ + Protein disulfide  (cytosol)
   Genes: PSHAa0263

369. Undecaprenyl-diphospho-N-acetylmuramoyl-(N-acetylglucosamine)-, EC 6.3.1.2
   ATP + NH3 + Undecaprenyl-diphospho-N-acetylmuramoyl-(N-acetylglucosamine)-L-alanyl-D-glutamyl-L-lysyl-D-alanyl-D-alanine => ADP + Phosphate + H+ + Undecaprenyl-diphospho-N-acetylmuramoyl-(N-acetylglucosamine)-L-alanyl-D-glutaminyl-L-lysyl-D-alanyl-D-alanine  (cytosol)
   Genes: PSHAa0166

370. 3-Hydroxy-2-methylpropanoate:NAD+ oxidoreductase, EC 1.1.1.31
   NAD + 3-Hydroxyisobutyrate <=> NADH + H+ + 3-Oxo-2-methylpropanoate  (cytosol)
   Genes: (PSHAa0011 and PSHAa1750 and PSHAa0967 and PSHAa0399) or (PSHAa1459)

371. 2-Methyl-3-oxopropanoate:NAD+ oxidoreductase (CoA-propanoylating), EC 1.2.1.27
   NAD + CoA + 3-Oxo-2-methylpropanoate <=> NADH + CO2 + Propionyl-CoA  (cytosol)
   Genes: PSHAa1455

372. Nitrous-oxide:(acceptor) oxidoreductase (NO-forming), EC 1.7.99.7
   H+ + Quinol + 2 NO <=> H2O + Chinone + Nitrous oxide  (cytosol)
   Genes: PSHAa2417

373. 2-Acetolactate methylmutase, EC 5.4.99.3
   ALCTT <=> 2-Oxo-3-hydroxyisovalerate  (cytosol)
   Genes: PSHAa0849

374. 2-octaprenyl-6-methoxyphenol hydroxylase
   O2 + 2-Octaprenyl-6-methoxyphenol => H2O + 2-Octaprenyl-6-methoxy-1,4-benzoquinone  (cytosol)
   Genes: PSHAa0563

375. FACOAL160(ISO), EC 6.2.1.3
   ATP + CoA + H+ + fa6 => PPi + AMP + fa6coa  (cytosol)
   Genes: (PSHAa1394 and PSHAb0502) or (PSHAa2132 and PSHAa2134)

376. Dihydrolipoamide:NAD+ oxidoreductase, EC 1.8.1.4
   NAD + Dihydrolipoamide => NADH + H+ + Lipoamide  (cytosol)
   Genes: (PSHAa0393) or (PSHAa0758)

377. acyl-CoA dehydrogenase (decanoyl-CoA), EC 1.3.99.3
   NADH + H+ + (2E)-Decenoyl-CoA => NAD + Decanoyl-CoA  (cytosol)
   Genes: (PSHAb0374) or (PSHAa0907 and PSHAa1952 and PSHAa2131) or (PSHAa1920) or (PSHAa0885)

378. (S)-2-methylbutanoyl-CoA:acceptor 2,3-oxidoreductase, EC 1.3.99.3
   FAD + 2-Methylbutyryl-CoA <=> FADH2 + Tiglyl-CoA  (cytosol)
   Genes: PSHAa1456

379. Ferrocytochrome-c:oxygen oxidoreductase, EC 1.9.3.1
   O2 + 4 H+ + 4 Cytochrome c2+ <=> 2 H2O + 4 Cytochrome c3+  (cytosol)
   Genes: (PSHAa1842 and PSHAa1843 and PSHAa1844 and PSHAa1845) or (PSHAa2869 and PSHAa2871 and PSHAa2872)

380. Sulfate adenyltransferase, EC 2.7.7.4
   H2O + ATP + GTP + Sulfate <=> Phosphate + PPi + GDP + APS  (cytosol)
   Genes: PSHAa0212 and PSHAa0211

381. RNA transcription
   127 ATP + 20 CTP + 20 GTP + 100 H2O + 30 UTP => 100 ADP + 100 H+ + 100 Phosphate + 100 PPi + RNA transcription  (cytosol)
   Genes: PSHAa0996 and PSHAa3025 and PSHAa0625 and PSHAa0349 and PSHAa2806 and PSHAa2081 and PSHAa0732 and PSHAa0946 and PSHAa0223 and PSHAa0222

382. (S)-2-methylbutanoyl-CoA:oxygen 2,3-oxidoreductase, EC 1.3.99.2
   O2 + 2 2-Methylbutyryl-CoA => 2 H2O + 2 Tiglyl-CoA  (cytosol)
   Genes: (PSHAb0374) or (PSHAa0907 and PSHAa1952 and PSHAa2131) or (PSHAa1920) or (PSHAa0885)

383. isochorismate:2-oxoglutarate:cyclodienyltransferase(decarboxylating,, EC 2.5.1.64
   2-Oxoglutarate + H+ + Isochorismate => CO2 + Pyruvate + SHCHC  (cytosol)
   Genes: AUTOCOMPLETION

384. O-Succinylbenzoyl-CoA 1,4-dihydroxy-2-naphthoate-lyase, EC 4.1.3.36
   Succinylbenzoyl-CoA => CoA + 1-4-Dihydroxy-2-naphthoate  (cytosol)
   Genes: AUTOCOMPLETION

385. DNA synthesis
   100 ATP [cytosol] + 30 dATP [cytosol] + 20 dCTP [cytosol] + 20 dGTP [cytosol] + 30 TTP [cytosol] + 100 H2O [cytosol] => DNA [cytosol] + 100 ADP [cytosol] + 100 H+ [cytosol] + 100 Phosphate [cytosol] + 100 PPi [boundary]
   Genes: PSHAa1348 and PSHAa1341 and PSHAa1296 and PSHAa1905 and PSHAa2728 and PSHAa2705 and PSHAa1029 and PSHAa2587 and PSHAa2585 and PSHAa0004 and PSHAa0002 and PSHAa0001 and PSHAa1802 and PSHAa0350 and PSHAa1083 and PSHAa1081 and PSHAa1421 and PSHAa2015 and PSHAa1201 and PSHAa0122

386. Glycogen bisynthesis
   ATP + 5 D-Glucose <=> Glycogen + 3 H2O + ADP + H+ + Phosphate  (cytosol)
   Genes: PSHAa1351

387. Lipooligosaccharide synthesis (STILL REQUIRES ATP!!!)
   D-Mannose1-phosphate + D-Galactose 1-phosphate + KDO + D-Glycero-D-manno-heptose7-phosphate + 2 beta-D-Glucose 6-phosphate => Lipooligosaccharide_C39H75O54P5  (cytosol)
   Genes: GapFill

388. protein synthesis reaction
   4.2 ATP + 19974 H2O + 19974 GTP + 505 L-Lysyl-tRNA + 1083 L-Alanyl-tRNA + 777 L-Leucyl-tRNA + 330 L-Phenylalanyl-tRNA(Phe) + 449 L-Arginyl-tRNA + 524 Gln-tRNA(Gln) + 934 Glycyl-tRNA(Gly) + 257 L-Methionyl-tRNA + 596 L-Valyl-tRNA(Val) + 436 L-Prolyl-tRNA(Pro) + 253 L-Tyrosyl-tRNA(Tyr) + 660 L-Aspartyl-tRNA(Asp) + 612 L-Glutamyl-tRNA-Glu + 177 L-Histidyl-tRNA(His) + 556 L-Threonyl-tRNA(Thr) + 107 L-Cysteinyl-tRNA(Cys) + 506 L-Isoleucyl-tRNA(Ile) + 125 L-Tryptophanyl-tRNA(Trp) + 505 Asn-tRNA(Asn) + 598 L-Seryl-tRNA(Ser) => 19944 GDP + 19944 Phosphate + 505 tRNA(Lys) + 1083 tRNA(Ala) + 777 tRNA(Leu) + 330 tRNA(Phe) + 449 tRNA(Arg) + 524 tRNA(Gln) + 934 tRNA(Gly) + 257 tRNA(Met) + 596 tRNA(Val) + 436 tRNA(Pro) + 253 tRNA(Tyr) + 660 tRNA(Asp) + 612 tRNA-Glu + 177 tRNA(His) + 556 tRNA(Thr) + 107 tRNA(Cys) + 506 tRNA(Ile) + 125 tRNA(Trp) + 505 tRNA(Asn) + 598 tRNA(Ser) + Protein  (cytosol)
   Genes: GapFill

389. Sink reaction
   tRNA(Tyr) =>  (boundary)

390. Demand reaction for cpd12285_c
   N-Formylmethionyl-tRNA =>  (cytosol)
   Genes: (PSHAa2078) or (PSHAb0528)

391. Demand reaction for cpd00089_c
   Glucose-1-phosphate =>  (cytosol)
   Genes: GapFill

392. Demand reaction for cpd12100_c
   Glycyl-tRNA(Gly) =>  (cytosol)
   Genes: GapFill

393. Demand for cpd10515_c
   Fe2+ =>  (cytosol)
   Genes: GapFill

394. 4-amino-2-methyl-5-phosphomethylpyrimidine synthetase
   H2O + NAD + AIR => NADH + 2 Formate + 4 H+  (cytosol)
   Genes: PSHAa0480

395. Biothin synthesis reaction, EC 2.7.7.73
   C15814 <=> C15815  (cytosol)
   Genes: PSHAa2280

396. Acetyl-CoA:carbon-dioxide ligase (ADP-forming), EC 6.4.1.2
   Acetyl-CoA + Carboxybiotin-carboxyl-carrier protein <=> Malonyl-CoA + Holo-[carboxylase]  (cytosol)
   Genes: PSHAa2074 and PSHAa2014

397. biotin-carboxyl-carrier-protein:carbon-dioxide ligase (ADP-forming), EC 6.3.4.14
   ATP + H2CO3 + Holo-[carboxylase] <=> ADP + Phosphate + H+ + Carboxybiotin-carboxyl-carrier protein  (cytosol)
   Genes: PSHAa0266 and PSHAa0265